Resistance of ERBB2 KD mutants to lapatinib

Organism: Homo sapiens
Source: Reactome R-HSA-9665251

This pathway describes resistance of ERBB2 KD mutants to tyrosine kinase inhibitor lapatinib (Trowe et al. 2008, Kancha et al. 2011, Bose et al. 2013, Rexer et al. 2013, Yang et al. 2015, Hanker et al. 2017, Cocco et al. 2018, Nagano et al. 2018).
References, PMID: 23220880, 29967253, 30301790, 25620423, 28274957, 18413839, 23948973, 22046346

Part of: Drug resistance in ERBB2 KD mutants

Steps:

Step 1: Resistant ERBB2 KD mutants do not bind lapatinib
Failed reaction: it does not take place, and no products form. Normal inputs: ERBB2 KD mutants (lapatinib resistant):ERBIN:HSP90:CDC37 [plasma membrane] + Tykerb [cytosol]
The following ERBB2 KD mutants are resistant to lapatinib:
ERBB2 L755P (Kancha et al. 2011; Yang et al. 2015 - the L755P substitution results in a structural change that makes binding to lapatinib energetically unfavorable; Nagano et al. 2018);
ERBB2 L755S (Kancha et al. 2011, Bose et al. 2013, Cocco et al. 2018, Nagano et al. 2018);
ERBB2 D769Y (Bose et al. 2013; partial sensitivity reported by Nagano et al. 2018);
ERBB2 T798I (Trowe et al. 2008);
ERBB2 T798M (Kancha et al. 2011, Rexer et al. 2013, Hanker et al. 2017);
ERBB2 T733I (Trowe et al. 2008);
ERBB2 V842I (Bose et al. 2013, Nagano et al. 2018);
ERBB2 L869R (Hanker et al. 2017);
One study reported sensitivity of ERBB2 I767M, ERBB2 G778_P780dup and ERBB2 R896C to lapatinib (Nagano et al. 2018), while another study reported resistance (Bose et al. 2013).
Where:
  ERBB2 KD mutants (lapatinib resistant):ERBIN:HSP90:CDC37 = complex of HSP90, CDC37 homodimer, ERBIN, ERBB2 KD mutants (lapatinib resistant)
  HSP90 = complex of 2 HSP90AA1(2-732)
  CDC37 homodimer = complex of 2 CDC37
  ERBB2 KD mutants (lapatinib resistant) = any of ERBB2 L755P, ERBB2 L755S, ERBB2 D769Y, ERBB2 T798I, ERBB2 T798M, ERBB2 T733I, ERBB2 V842I, ERBB2 L869R, ERBB2 I767M, ERBB2 G778_P780dup, ERBB2 R896C
  ERBB2 G778_P780dup: with Insertion of residues 778 to 780 at 781 from UniProt:P04626 ERBB2
  Tykerb = lapatinib [Guide to Pharmacology:5692]
References, PMID: 23220880, 29967253, 30301790, 25620423, 28274957, 18413839, 23948973, 22046346

Members (4): CDC37, ERBB2, ERBIN, HSP90AA1